Pathway: L-arginine biosynthesis
Organism: Xanthomonas campestris pv. campestris (strain B100)

Class: Amino-acid biosynthesis

Sub-pathway: L-arginine from L-ornithine and carbamoyl phosphate
Step 3 of 3: Argininosuccinate lyase, gene argH (xcc-b100_1937), UniProt B0RS55, EC 4.3.2.1
  2-(N(omega)-L-arginino)succinate = fumarate + L-arginine [RHEA:24020]
  Location: Cytoplasm
  Evidence for the pathway: by sequence model

Sub-pathway: N(2)-acetyl-L-ornithine from L-glutamate
Step 3 of 4: N-acetyl-gamma-glutamyl-phosphate reductase, gene argC (xcc-b100_1936), UniProt B0RS54, EC 1.2.1.38
  N-acetyl-L-glutamate 5-semialdehyde + phosphate + NADP(+) = N-acetyl-L-glutamyl 5-phosphate + NADPH + H(+) [RHEA:21588]
  Location: Cytoplasm
  Function: Catalyzes the NADPH-dependent reduction of N-acetyl-5-glutamyl phosphate to yield N-acetyl-L-glutamate 5-semialdehyde.
  Evidence for the pathway: by sequence model
